Organism: Helicobacter pylori (strain ATCC 700392 / 26695) (Campylobacter pylori)

Sub-pathway: L-leucine from 3-methyl-2-oxobutanoate
Step 4 of 4: Branched-chain-amino-acid aminotransferase, gene ilvE (HP_1468), UniProt O26004, EC 2.6.1.42
  L-leucine + 2-oxoglutarate = 4-methyl-2-oxopentanoate + L-glutamate [RHEA:18321]
  L-isoleucine + 2-oxoglutarate = (S)-3-methyl-2-oxopentanoate + L-glutamate [RHEA:24801]
  L-valine + 2-oxoglutarate = 3-methyl-2-oxobutanoate + L-glutamate [RHEA:24813]
  Cofactors: pyridoxal 5'-phosphate
  Function: Acts on leucine, isoleucine and valine.

Pathway: L-leucine biosynthesis (amino-acid biosynthesis) in Helicobacter pylori (strain ATCC 700392 / 26695) (Campylobacter pylori).
